Pentose phosphate pathway in Deinococcus radiodurans (strain ATCC 13939 / DSM 20539 / JCM 16871 / CCUG 27074 / LMG 4051 / NBRC 15346 / NCIMB 9279 / VKM B-1422 / R1)

Class: Carbohydrate degradation

Sub-pathway: D-ribose 5-phosphate from D-ribulose 5-phosphate (non-oxidative stage)
Step 1 of 1: Ribose-5-phosphate isomerase A, gene rpiA (DR_0845), UniProt Q9RW24, EC 5.3.1.6
  aldehydo-D-ribose 5-phosphate = D-ribulose 5-phosphate [RHEA:14657]
  Evidence for the pathway: by sequence model

Sub-pathway: D-glyceraldehyde 3-phosphate and beta-D-fructose 6-phosphate from D-ribose 5-phosphate and D-xylulose 5-phosphate (non-oxidative stage)
Step 2 of 3: Transaldolase, gene tal (DR_1337), UniProt Q9RUP6, EC 2.2.1.2
  D-sedoheptulose 7-phosphate + D-glyceraldehyde 3-phosphate = D-erythrose 4-phosphate + beta-D-fructose 6-phosphate [RHEA:17053]
  Location: Cytoplasm
  Evidence for the pathway: by sequence model
